Pathway figure: Matrine regulates H2O2-induced oxidative stress through long non-coding RNA HOTAIR/miR-106b-5p axis via AKT and STAT3 pathways
Paper: Matrine regulates H2O2-induced oxidative stress through long non-coding RNA HOTAIR/miR-106b-5p axis via AKT and STAT3 pathways. Guanxue Xu, et al. Biosci Rep. 2020 May 29;40(5):BSR20192560. PMC7251328, Figure 10
Possible Homo sapiens genes, matched automatically to the figure's text: LDHB, LDHC, LDHA, AKT2, AKT3, AKT1, BCL2, SOD2, SOD1, SOD3

Caption: Matrine regulated HOTAIR/miR-106b-5p axis, thereby activating AKT and STAT3 pathway to H2O2-induced alleviate oxidative stress in cardiomyocytes.
